LPA, lipoprotein, Lp(a) (Macaca mulatta)

Lipid-related gene in the LIPID MAPS Proteome Database (LMP014311). Gene ID 709528.

Synonyms: Lp(a); Apo(a);
Map Location: chromosome:4
Disease: Note=Elevated plasma concentrations of apo(a) and its naturally occurring proteolytic fragments are correlated with atherosclerosis. Homology with plasminogen kringles IV and V is thought to underlie the atherogenicity of the protein, because the fragments are competing with plasminogen for fibrin(ogen) binding.
Function: Apo(a) is the main constituent of lipoprotein(a) (Lp(a)). It has serine proteinase activity and is able of autoproteolysis. Inhibits tissue-type plasminogen activator 1. Lp(a) may be a ligand for megalin/Gp 330.
Ptm: N- and O-glycosylated. {ECO:0000250}.
Similarity: Belongs to the peptidase S1 family. Plasminogen subfamily. {ECO:0000255 PROSITE-ProRule:PRU00274}.
Similarity: Contains 1 peptidase S1 domain. {ECO:0000255 PROSITE- ProRule:PRU00274}.
Similarity: Contains at least 10 kringle domains. {ECO:0000305}.
Subunit: Disulfide-linked to apo-B100. Binds to fibronectin and decorin (By similarity). {ECO:0000250}.
GO function: serine-type endopeptidase activity (IEA)
GO process: lipid transport (IEA)
Domains: Kringle; Kringle, conserved site; Kringle-like fold; Peptidase_S1; Peptidase_S1A; Trypsin-like cysteine/serine peptidase domain